Reaction: hemeO (MNXM727785) [side 1] = hemeO (MNXM727785) [side 2]
Mass and charge balanced. Transport between compartments.
Compounds:
- hemeO (MNXM727785; seedM:cpd11313), C49H56FeN4O5, charge -2, SMILES C=CC1=C(C)C2=N/C1=C\C1=C(C)C(CCC(=O)[O-])=C3/C=C4\N=C(/C=C5/C(C)=C(C(O)CC/C=C(\C)CC/C=C(\C)CCC=C(C)C)/C(=C/2)N5[Fe]N13)C(C)=C4CCC(=O)[O-]

The same reaction in each source database:
- ModelSEED: hemeO [outside] = hemeO [inside]

Names: TRANS-RXNAVI-26584.ce.brachyexp.HEME_O_HEME_O

Source identifiers: ModelSEED rxn39016
MetaNetX MNXR182685
